Denifanstat (USAN/INN)
KEGG drug D12391

Properties:
- Formula: C27H29N5O
- Exact mass: 439.2372
- Mol weight: 439.55

Efficacy:
- Antineoplastic, Fatty acid synthase inhibitor

Targets:
- FASN

Pathways of the targets:
- Fatty acid biosynthesis (hsa00061)
- Fatty acid metabolism (hsa01212)
- AMPK signaling pathway (hsa04152)
- Alcoholic liver disease (hsa04936)

Classification:
- Target-based classification of drugs > Enzymes > Transferases (EC2) > Acyltransferases > FASN

Comment:
- Treatment of non-alcoholic steatohepatitis (NASH) and solid tumors

Cross-references:
- CAS: 1399177-37-7
- PubChem: 497620804
- PDB-CCD: X5O[PDBj]
